[prokaryotic ubiquitin-like protein]:[protein]-L-lysine ligase (ADP-forming)
KEGG reaction R11207

Equation
ATP + Prokaryotic ubiquitin-like protein + Protein lysine <=> ADP + Orthophosphate + Pupylated protein

Compounds
- ATP (C00002, C10H16N5O13P3)
- ADP (C00008, C10H15N5O10P2)
- Orthophosphate (C00009, H3PO4)
- Protein lysine (C02188, C7H13N3O2R2)
- Prokaryotic ubiquitin-like protein (C21177, C5H8NO4R)
- Pupylated protein (C21178, C12H19N4O5R3)

Substrate-product pairs
- Prokaryotic ubiquitin-like protein / Pupylated protein (RC00090)
- Protein lysine / Pupylated protein (RC00096)

Enzymes
- prokaryotic ubiquitin-like protein ligase (EC 6.3.1.19)

Orthologs
- proteasome accessory factor A (pafA, K13571)
